Pathway figure: Recent findings on the cellular and molecular mechanisms of action of novel food-derived antihypertensive peptides
Paper: Recent findings on the cellular and molecular mechanisms of action of novel food-derived antihypertensive peptides. Innocent U. Okagu, et al. Food Chem (Oxf). 2022 Jul 30;4:100078. PMC8991738, F4
Text mining of the figure suggests these Homo sapiens genes: COX8A, CPOX, COX5A, COX5B, COX6C, COX7C, COX4I1, COX4I2, COX6A1, COX6A2, COX6B1, COX6B2, COX7A1, COX7A2, COX7B, COX7B2, COX8C, PTGDS, HPGDS, EREG, DACT1, DACT2, BIRC5, ELF3

Caption: Proposed mechanism of antihypertensive properties of peptides via COX signaling pathway.
